Transcriptional regulator nadR (nadR, b4390, UniProt P27278)

Organism: Escherichia coli K-12 MG1655
EC: 2.7.7.1, 2.7.1.22
Location: Membrane; Peripheral membrane protein. Cytoplasm.
General function: Involved in negative regulation of transcription, DNA-dependent
Specific function: NadR is bifunctional; it interacts with pnuC at low internal NAD levels, permitting transport of NMN intact into the cell. As NAD levels increase within the cell, the affinity of nadR for the operator regions of nadA, nadB, and pncB increases, repressing the transcription of these genes

Reactions
Nicotinamide riboside + Adenosine triphosphate => Adenosine diphosphate + Hydrogen ion + beta-nicotinamide D-ribonucleotide + ADP + NMN
beta-nicotinamide D-ribonucleotide + Adenosine triphosphate + Hydrogen ion + NMN => Pyrophosphate + NAD

Metabolites
Adenosine triphosphate; ADP; Hydrogen ion; NAD; Nicotinamide riboside; Nicotinamide ribotide; Nicotinic acid adenine dinucleotide; NMN; Pyrophosphate

Gene Ontology
Function: binding; catalytic activity; DNA binding; nucleic acid binding; sequence-specific DNA binding; transcription regulator activity
Process: biological regulation; biosynthetic process; cellular metabolic process; coenzyme biosynthetic process; coenzyme metabolic process; cofactor metabolic process; establishment of localization; metabolic process; negative regulation of gene expression; negative regulation of transcription; pyridine nucleotide biosynthetic process; regulation of biological process; regulation of gene expression; regulation of macromolecule metabolic process; regulation of metabolic process; regulation of transcription; transport

References
PMID 9278503, PMID 7610040, PMID 16738553, PMID 1327967